(indol-3-yl)acetyl-AMP (cpd39678) in ModelSEED biochemistry

formula C20H20N6O8P, charge -1; SMILES Nc1ncnc2c1ncn2[C@@H]1O[C@H](COP(=O)([O-])OC(=O)Cc2c[nH]c3ccccc23)[C@@H](O)[C@H]1O; InChIKey BCGXTVVDYBAZGZ-AEVYOOLXSA-M

ChEBI 188353

Formed in:
- ATP + H+ + Indoleacetate <=> PPi + (indol-3-yl)acetyl-AMP (rxn56771)
Consumed in:
- CoA + (indol-3-yl)acetyl-AMP <=> AMP + H+ + S-2-(Indol-3-yl)acetyl-CoA (rxn56772)